A KEGG ortholog group

Reactions catalysed
  Pyridoxamine phosphate + H2O + Oxygen <=> Pyridoxal phosphate + Ammonia + Hydrogen peroxide (R00277)
  Pyridoxine phosphate + Oxygen <=> Hydrogen peroxide + Pyridoxal phosphate (R00278)
  Pyridoxamine + H2O + Oxygen <=> Pyridoxal + Ammonia + Hydrogen peroxide (R01710)
  Pyridoxine + Oxygen <=> Pyridoxal + Hydrogen peroxide (R01711)

Pathways
  Vitamin B6 metabolism (map00750)
  Microbial metabolism in diverse environments (map01120)

Functional classification
  Enzymes > 1. Oxidoreductases > 1.4  Acting on the CH-NH2 group of donors > 1.4.3  With oxygen as acceptor > 1.4.3.5  pyridoxal 5'-phosphate synthase
  Enzymes > 5. Isomerases > 5.1  Racemases and epimerases > 5.1.99  Acting on other compounds > 5.1.99.6  NAD(P)H-hydrate epimerase

The ortholog described above: pyridoxal 5'-phosphate synthase / NAD(P)H-hydrate epimerase
KEGG ortholog K23998
Symbol: PPOX
EC: 1.4.3.5, 5.1.99.6

Genes in model organisms
  Arabidopsis thaliana (thale cress): PPOX
  Oryza sativa japonica (Japanese rice): 4348496

Cross-references
  GO: 0004733

References
  Sang Y et al. Identification of a pyridoxine (pyridoxamine) 5'-phosphate oxidase from Arabidopsis thaliana. FEBS Lett 581:344-8 (2007) PMID:17224143
